Pathway: L-histidine biosynthesis
Organism: Caulobacter vibrioides (strain NA1000 / CB15N) (Caulobacter crescentus)

Class: Amino-acid biosynthesis

Sub-pathway: L-histidine from 5-phospho-alpha-D-ribose 1-diphosphate
Step 1 of 9: ATP phosphoribosyltransferase, gene hisG (CCNA_03626), UniProt B8H5P6, EC 2.4.2.17
  1-(5-phospho-beta-D-ribosyl)-ATP + diphosphate = 5-phospho-alpha-D-ribose 1-diphosphate + ATP [RHEA:18473]
  Cofactors: Mg(2+)
  Regulation: Feedback inhibited by histidine.
  Location: Cytoplasm
  Function: Catalyzes the condensation of ATP and 5-phosphoribose 1-diphosphate to form N'-(5'-phosphoribosyl)-ATP (PR-ATP). Has a crucial role in the pathway because the rate of histidine biosynthesis seems to be controlled primarily by regulation of HisG enzymatic activity.
  Evidence for the pathway: by sequence model
Step 2 of 9: Phosphoribosyl-ATP pyrophosphatase, gene hisE (CCNA_03854), UniProt B8GW16, EC 3.6.1.31
  1-(5-phospho-beta-D-ribosyl)-ATP + H2O = 1-(5-phospho-beta-D-ribosyl)-5'-AMP + diphosphate + H(+) [RHEA:22828]
  Location: Cytoplasm
  Evidence for the pathway: by sequence model
Step 3 of 9: Phosphoribosyl-AMP cyclohydrolase, gene hisI (CCNA_00489), UniProt B8GZS0, EC 3.5.4.19
  1-(5-phospho-beta-D-ribosyl)-5'-AMP + H2O = 1-(5-phospho-beta-D-ribosyl)-5-[(5-phospho-beta-D-ribosylamino)methylideneamino]imidazole-4-carboxamide [RHEA:20049]
  Cofactors: Mg(2+), Zn(2+)
  Location: Cytoplasm
  Evidence for the pathway: by sequence model
Step 5 of 9: Imidazole glycerol phosphate synthase subunit HisF, gene hisF (CCNA_03853), UniProt B8GW15, EC 4.3.2.10
  5-[(5-phospho-1-deoxy-D-ribulos-1-ylimino)methylamino]-1-(5-phospho-beta-D-ribosyl)imidazole-4-carboxamide + L-glutamine = D-erythro-1-(imidazol-4-yl)glycerol 3-phosphate + 5-amino-1-(5-phospho-beta-D-ribosyl)imidazole-4-carboxamide + L-glutamate + H(+) [RHEA:24793]
  Location: Cytoplasm
  Function: IGPS catalyzes the conversion of PRFAR and glutamine to IGP, AICAR and glutamate. The HisF subunit catalyzes the cyclization activity that produces IGP and AICAR from PRFAR using the ammonia provided by the HisH subunit.
  Evidence for the pathway: by sequence model
Step 6 of 9: Imidazoleglycerol-phosphate dehydratase, gene hisB (CCNA_03850), UniProt B8GW12, EC 4.2.1.19
  D-erythro-1-(imidazol-4-yl)glycerol 3-phosphate = 3-(imidazol-4-yl)-2-oxopropyl phosphate + H2O [RHEA:11040]
  Location: Cytoplasm
  Evidence for the pathway: by sequence model
